RHEA:44072: 1-O-alkyl-2-acyl-sn-glycerol + ATP = 1-O-alkyl-2-acyl-sn-glycero-3-phosphate + ADP + H(+)

Left side:
- 1-O-alkyl-2-acyl-sn-glycerol [1-alkyl-2-acyl-sn-glycerol]: CHEBI:52595; formula C4H6O4R2, charge 0; SMILES *C(=O)O[C@@H](CO)CO[1*]
- ATP [ATP(4−)]: CHEBI:30616; formula C10H12N5O13P3, charge -4; SMILES Nc1ncnc2c1ncn2[C@@H]1O[C@H](COP(=O)([O-])OP(=O)([O-])OP(=O)([O-])[O-])[C@@H](O)[C@H]1O
Right side:
- 1-O-alkyl-2-acyl-sn-glycero-3-phosphate [1-alkyl-2-acyl-sn-glycero-3-phosphate(2−)]: CHEBI:73332; formula C4H5O7PR2, charge -2; SMILES [1*]OC[C@H](COP(=O)([O-])[O-])OC([2*])=O
- ADP [ADP(3−)]: CHEBI:456216; formula C10H12N5O10P2, charge -3; SMILES Nc1ncnc2c1ncn2[C@@H]1O[C@H](COP(=O)([O-])OP(=O)([O-])[O-])[C@@H](O)[C@H]1O
- H(+) [hydron]: CHEBI:15378; formula H, charge 1; SMILES [H+]
Reaction SMILES (left to right): *C(=O)O[C@@H](CO)CO[1*].NC1=NC=NC2=C1N=CN2[C@@H]1O[C@H](COP(=O)([O-])OP(=O)([O-])OP(=O)([O-])[O-])[C@@H](O)[C@H]1O>>[1*]OC[C@H](COP(=O)([O-])[O-])OC([2*])=O.NC1=NC=NC2=C1N=CN2[C@@H]1O[C@H](COP(=O)([O-])OP(=O)([O-])[O-])[C@@H](O)[C@H]1O.[H+]
Status: approved, chemically balanced.
General form of 2 reaction(s):
- 1-O-hexadecyl-2-(5Z,8Z,11Z,14Z-eicosatetraenoyl)-sn-glycerol + ATP = 1-O-hexadecyl-2-(5Z,8Z,11Z,14Z-eicosatetraenoyl)-sn-glycero-3-phosphate + ADP + H(+) (RHEA:40403)
- 1-O-hexadecyl-2-(9Z-octadecenoyl)-sn-glycerol + ATP = 1-O-hexadecyl-2-(9Z-octadecenoyl)-sn-glycero-3-phosphate + ADP + H(+) (RHEA:40407)

Enzymes curated in Swiss-Prot (11 proteins, 5 organisms):
- Homo sapiens (Human): DGKA, Diacylglycerol kinase alpha (P23743; physiological direction left-to-right; experimental; PMID:15544348, PMID:2175712); DGKQ, Diacylglycerol kinase theta (P52824; physiological direction left-to-right; experimental; PMID:22627129); DGKZ, Diacylglycerol kinase zeta (Q13574; physiological direction left-to-right; experimental; PMID:15544348)
- Bos taurus (Bovine): DGKA, Diacylglycerol kinase alpha (A0JN54; physiological direction left-to-right; by similarity)
- Mus musculus (Mouse): Dgka, Diacylglycerol kinase alpha (O88673; physiological direction left-to-right; by similarity); Dgkq, Diacylglycerol kinase theta (Q6P5E8; physiological direction left-to-right; by similarity); Dgkz, Diacylglycerol kinase zeta (Q80UP3; physiological direction left-to-right; by similarity)
- Rattus norvegicus (Rat): Dgkq, Diacylglycerol kinase theta (D3ZEY4; physiological direction left-to-right; by similarity); Dgkz, Diacylglycerol kinase zeta (O08560; physiological direction left-to-right; by similarity); Dgka, Diacylglycerol kinase alpha (P51556; physiological direction left-to-right; by similarity)
- Sus scrofa (Pig): DGKA, Diacylglycerol kinase alpha (P20192; physiological direction left-to-right; by similarity)

Literature: PMID:15544348
